Relations of Homo sapiens RNU5E-4P in Comparative Toxicogenomics Database, through Pathway Commons

RNU5E-4P is affected by sulforaphane [PMID 26833863].